Pathway figure: TNIP1-mediated signaling pathways
Paper: EMERGING ROLES FOR TNIP1 IN REGULATING POST-RECEPTOR SIGNALING. Vincent P. Ramirez, et al. Cytokine Growth Factor Rev. ;23(3):109-118. PMC3366012, F2
Text mining of the figure suggests these Homo sapiens genes: EGFR, FADD, TRAF2, TRADD, CASP8, TNIP1, CASP3, BID

Caption: TNIP1-mediated signaling pathways. The canonical NF-κB activation (left) and cell death (middle top) pathways are mediated by the TNFα-R. (Left) In the NF-κB pathway, intracellular proteins are recruited to the TNFα-R to form complex I, which facilitates the phosphorylation and subsequent activation and polyubiquitination of NEMO. IκB is then targeted for degradation, allowing the p65/p50 NF-κB heterodimer to translocate into the nucleus. TNIP1 inhibits NF-κB activation by preventing NEMO’s polyubiquitination. Additionally, TNIP1 blocks the processing of p105 to the NF-κB subunit p50, therefore decreasing the available pool of NF-κB. (Middle top) In the programmed cell death pathway, complex I dissociates from the TNFα-R and recruits FADD and caspase 8 to form complex II. Complex II mediates the activation of caspase 3 and tBid, leading to apoptosis. TNIP1 prevents the recruitment of caspase 8 to complex I which prevents the signaling cascade. (Right) EFGR initiates a MAP kinase pathway leading to the phosphorylation and activation of ERK2, a MAPKK kinase. ERK2 can phosphorylate cytosolic and nuclear substrates including various transcription factors. ERK2 nuclear translocation is inhibited by TNIP1. (Middle nucleus) TNIP1 represses nuclear receptors transcriptional activity. Upon ligand-NR binding, TNIP1 exerts its inhibitory effects on either PPAR or RAR. Red (□) denotes TNIP1’s inhibitory functions.
